Srprb (MGI:MGI:102964)
GO-CAM causal activity model. Organism: Mus musculus.

Other statements:
- Srprb (located in membrane) [sequence orthology: PMID 22375059]